preguanitoxin-N-oxide kinase
KEGG ortholog K29196
Symbol: gntI
EC: 2.7.1.-

[Reactions catalysed]
  Preguanitoxin N-oxide <=> Anatoxin a(s) (R13743)

[Pathways]
  Biosynthesis of various other secondary metabolites (map00997)
  Metabolic pathways (map01100)
  Biosynthesis of secondary metabolites (map01110)

[Modules]
  Guanitoxin biosynthesis, arginine => guanitoxin (M01067)

[Cross-references]
  COG: COG0510 COG3173

[References]
  Lima ST et al. Biosynthesis of Guanitoxin Enables Global Environmental Detection in Freshwater Cyanobacteria. J Am Chem Soc 144:9372-9379 (2022) PMID:35583956
